Reactions with no subsystem in Clostridium acetobutylicum ATCC 824 (part 6 of 6)
Subsystem of OptFlux repository model iCac802, a genome-scale metabolic model of Clostridium acetobutylicum ATCC 824. It holds 1203 reactions and 665 genes.

1046. --> dnarep (R0140)
   ⇌ DNA replication  (cytoplasm)
   Genes: CAC0516 and CAC1627 and CAC1628 and CAC1721 and CAC3715 and CAC1273 and CAC2060 and CAC2061 and CAC1785 and CAC1195 and CAC3211 and CAC0001 and CAC0002 and CAC0300 and CAC0125 and CAC1299 and CAC1933 and CAC1751 and CAC0006 and CAC0007 and CAC0945 or CAC1223 and CAC1627 and CAC1628 and CAC1721 and CAC3715 and CAC1273 and CAC2060 and CAC2061 and CAC1785 and CAC1195 and CAC3211 and CAC0001 and CAC0002 and CAC0300 and CAC0125 and CAC1299 and CAC1933 and CAC1751 and CAC0006 and CAC0007 and CAC0945 or CAC3442 and CAC1627 and CAC1628 and CAC1721 and CAC3715 and CAC1273 and CAC2060 and CAC2061 and CAC1785 and CAC1195 and CAC3211 and CAC0001 and CAC0002 and CAC0300 and CAC0125 and CAC1299 and CAC1933 and CAC1751 and CAC0006 and CAC0007 and CAC0945 or CAC0516 and CAC1627 and CAC1628 and CAC1721 and CAC3715 and CAC1273 and CAC2060 and CAC2061 and CAC1785 and CAC2673 and CAC2674 and CAC3211 and CAC0001 and CAC0002 and CAC0300 and CAC0125 and CAC1299 and CAC1933 and CAC1751 and CAC0006 and CAC0007 and CAC0945 or CAC1223 and CAC1627 and CAC1628 and CAC1721 and CAC3715 and CAC1273 and CAC2060 and CAC2061 and CAC1785 and CAC2673 and CAC2674 and CAC3211 and CAC0001 and CAC0002 and CAC0300 and CAC0125 and CAC1299 and CAC1933 and CAC1751 and CAC0006 and CAC0007 and CAC0945 or CAC3442 and CAC1627 and CAC1628 and CAC1721 and CAC3715 and CAC1273 and CAC2060 and CAC2061 and CAC1785 and CAC2673 and CAC2674 and CAC3211 and CAC0001 and CAC0002 and CAC0300 and CAC0125 and CAC1299 and CAC1933 and CAC1751 and CAC0006 and CAC0007 and CAC0945 or CAC0516 and CAC1627 and CAC1628 and CAC1721 and CAC3715 and CAC1273 and CAC2060 and CAC2061 and CAC1785 and CAC1195 and CAC3211 and CAC0001 and CAC0002 and CAC0300 and CAC0125 and CAC1299 and CAC1933 and CAC1751 and CAC0006 and CAC0007 and CAC1919 or CAC1223 and CAC1627 and CAC1628 and CAC1721 and CAC3715 and CAC1273 and CAC2060 and CAC2061 and CAC1785 and CAC1195 and CAC3211 and CAC0001 and CAC0002 and CAC0300 and CAC0125 and CAC1299 and CAC1933 and CAC1751 and CAC0006 and CAC0007 and CAC1919 or CAC3442 and CAC1627 and CAC1628 and CAC1721 and CAC3715 and CAC1273 and CAC2060 and CAC2061 and CAC1785 and CAC1195 and CAC3211 and CAC0001 and CAC0002 and CAC0300 and CAC0125 and CAC1299 and CAC1933 and CAC1751 and CAC0006 and CAC0007 and CAC1919 or CAC0516 and CAC1627 and CAC1628 and CAC1721 and CAC3715 and CAC1273 and CAC2060 and CAC2061 and CAC1785 and CAC2673 and CAC2674 and CAC3211 and CAC0001 and CAC0002 and CAC0300 and CAC0125 and CAC1299 and CAC1933 and CAC1751 and CAC0006 and CAC0007 and CAC1919 or CAC1223 and CAC1627 and CAC1628 and CAC1721 and CAC3715 and CAC1273 and CAC2060 and CAC2061 and CAC1785 and CAC2673 and CAC2674 and CAC3211 and CAC0001 and CAC0002 and CAC0300 and CAC0125 and CAC1299 and CAC1933 and CAC1751 and CAC0006 and CAC0007 and CAC1919 or CAC3442 and CAC1627 and CAC1628 and CAC1721 and CAC3715 and CAC1273 and CAC2060 and CAC2061 and CAC1785 and CAC2673 and CAC2674 and CAC3211 and CAC0001 and CAC0002 and CAC0300 and CAC0125 and CAC1299 and CAC1933 and CAC1751 and CAC0006 and CAC0007 and CAC1919 or CAC0516 and CAC1627 and CAC1628 and CAC1721 and CAC3715 and CAC1273 and CAC2060 and CAC2061 and CAC1785 and CAC1195 and CAC3211 and CAC0001 and CAC0002 and CAC0300 and CAC0125 and CAC1299 and CAC1933 and CAC1751 and CAC0006 and CAC0007 and CAC3723 or CAC1223 and CAC1627 and CAC1628 and CAC1721 and CAC3715 and CAC1273 and CAC2060 and CAC2061 and CAC1785 and CAC1195 and CAC3211 and CAC0001 and CAC0002 and CAC0300 and CAC0125 and CAC1299 and CAC1933 and CAC1751 and CAC0006 and CAC0007 and CAC3723 or CAC3442 and CAC1627 and CAC1628 and CAC1721 and CAC3715 and CAC1273 and CAC2060 and CAC2061 and CAC1785 and CAC1195 and CAC3211 and CAC0001 and CAC0002 and CAC0300 and CAC0125 and CAC1299 and CAC1933 and CAC1751 and CAC0006 and CAC0007 and CAC3723 or CAC0516 and CAC1627 and CAC1628 and CAC1721 and CAC3715 and CAC1273 and CAC2060 and CAC2061 and CAC1785 and CAC2673 and CAC2674 and CAC3211 and CAC0001 and CAC0002 and CAC0300 and CAC0125 and CAC1299 and CAC1933 and CAC1751 and CAC0006 and CAC0007 and CAC3723 or CAC1223 and CAC1627 and CAC1628 and CAC1721 and CAC3715 and CAC1273 and CAC2060 and CAC2061 and CAC1785 and CAC2673 and CAC2674 and CAC3211 and CAC0001 and CAC0002 and CAC0300 and CAC0125 and CAC1299 and CAC1933 and CAC1751 and CAC0006 and CAC0007 and CAC3723 or CAC3442 and CAC1627 and CAC1628 and CAC1721 and CAC3715 and CAC1273 and CAC2060 and CAC2061 and CAC1785 and CAC2673 and CAC2674 and CAC3211 and CAC0001 and CAC0002 and CAC0300 and CAC0125 and CAC1299 and CAC1933 and CAC1751 and CAC0006 and CAC0007 and CAC3723 Closed in the default model.

1047. atp + s7p <==> adp + s17bp (R0145)
   ATP + Sedoheptulose7-phosphate → ADP + Sedoheptulose 1,7-bisphosphate  (cytoplasm)
   Genes: CAC0517

1048. (3) h2o + gtp --> ppi + for + h + 25drapp (R0176)
   3 H2O + GTP → H+ + PPi + 2,5-Diamino-6-(5'-phosphoribosylamino)-4-pyrimidineone + Formate  (cytoplasm)
   Genes: CAC0592

1049. h2o + h + 25drapp --> nh4 + 5apru (R0171)
   H+ + H2O + 2,5-Diamino-6-(5'-phosphoribosylamino)-4-pyrimidineone → NH3 + 5-Amino-6--5-phosphoribosylaminouracil  (cytoplasm)
   Genes: CAC0590

1050. atp --> ppi + camp (R0185)
   ATP → PPi + cAMP  (cytoplasm)
   Genes: CAC0650

1051. galur <==> tagur (R0228)
   D-Galacturonate ⇌ D-Tagaturonate  (cytoplasm)
   Genes: CAC0692

1052. nad + altrn <==> nadh + h + tagur (R0232)
   NAD + D-Altronate ⇌ NADH + H+ + D-Tagaturonate  (cytoplasm)
   Genes: CAC0695

1053. glcur <==> fruur (R0229)
   Glucuronate ⇌ D-Fructuronate  (cytoplasm)
   Genes: CAC0692

1054. nad + mana <==> nadh + h + fruur (R0428)
   NAD + D-Mannonate ⇌ NADH + H+ + D-Fructuronate  (cytoplasm)
   Genes: CAC1331

1055. altrn --> h2o + 2ddglcn (R0234)
   D-Altronate → H2O + 2-keto-3-deoxygluconate  (cytoplasm)
   Genes: CAC0696

1056. nad + 2ddglcn <==> nadh + h + 46dh25dohxn (R0093)
   NAD + 2-keto-3-deoxygluconate ⇌ NADH + H+ + 2,5-Diketo-3-deoxy-D-gluconate  (cytoplasm)
   Genes: CAC0361

1057. atp + 2ddglcn <==> adp + 2ddg6p (R0994)
   ATP + 2-keto-3-deoxygluconate ⇌ ADP + 2-Keto-3-deoxy-6-phosphogluconate  (cytoplasm)
   Genes: CAC2684 or CAC0395 Closed in the default model.

1058. glcn <==> h2o + 2ddglcn (R1702)
   GLCN ⇌ H2O + 2-keto-3-deoxygluconate  (cytoplasm)

1059. atp + skm <==> adp + skm5p (R0290)
   ATP + Shikimate ⇌ ADP + 3-phosphoshikimate  (cytoplasm)
   Genes: CAC0898

1060. h2o + o2 + sarcs --> h2o2 + gly + fald (R0293)
   H2O + O2 + Sarcosine → Glycine + Formaldehyde + H2O2  (cytoplasm)
   Genes: CAC0905

1061. h2o + phthr --> pi + h + 4hthr (R0362)
   H2O + 4-(Phosphonooxy)-threonine → H+ + Phosphate + 4-Hydroxy-L-threonine  (cytoplasm)
   Genes: CAC0999

1062. atp + 5fthf --> adp + pi + methf (R0391)
   ATP + 5-Formyltetrahydrofolate → Phosphate + ADP + 5-10-Methenyltetrahydrofolate  (cytoplasm)
   Genes: CAC1090 Closed in the default model.

1063. atp + hom-L <==> adp + phom (R0402)
   ATP + L-Homoserine ⇌ ADP + O-Phospho-L-homoserine  (cytoplasm)
   Genes: CAC1235

1064. h2o + phom --> pi + h + thr-L (R0363)
   H2O + O-Phospho-L-homoserine → H+ + Phosphate + L-Threonine  (cytoplasm)
   Genes: CAC0999

1065. atp + nmn <==> nad + ppi (R0405)
   ATP + Nicotinamide ribonucleotide → NAD + PPi  (cytoplasm)

1066. --> rnatrans (R0422)
   ⇌ RNA transcription  (cytoplasm)
   Genes: CAC1300 and CAC3142 and CAC3143 and CAC2233 and CAC1758 and CAC1748 and CAC1799 and CAC3738 and CAC3104 and CAC0700 Closed in the default model.

1067. mana --> h2o + 2ddglcn (R0430)
   D-Mannonate → H2O + 2-keto-3-deoxygluconate  (cytoplasm)
   Genes: CAC1332

1068. atp + pydam <==> adp + pyam5p (R0566)
   ATP + PM ⇌ ADP + Pyridoxamine phosphate  (cytoplasm)
   Genes: CAC1622

1069. atp + pydxn <==> adp + pdx5p (R0567)
   ATP + Pyridoxol ⇌ ADP + Pyridoxine phosphate  (cytoplasm)
   Genes: CAC1622

1070. succoa + hom-L --> coa + suchms (R0676)
   L-Homoserine + Succinyl-CoA → CoA + O-Succinyl-L-homoserine  (cytoplasm)
   Genes: CAC1825

1071. nadp + abt-L <==> nadph + h + arab-L (R0692)
   NADP + L-Lyxitol ⇌ H+ + NADPH + L-Arabinose  (cytoplasm)
   Genes: CAC1958

1072. arab-L <==> rbl-L (R0437)
   L-Arabinose ⇌ L-Ribulose  (cytoplasm)
   Genes: CAC1342 or CAC1346

1073. atp + rbl-L <==> adp + ru5p-L (R0441)
   ATP + L-Ribulose ⇌ ADP + L-ribulose-5-phosphate  (cytoplasm)
   Genes: CAC1344

1074. (2) h2o + Larab <==> (3) arab-L (R1278)
   2 H2O + Arabinan ⇌ 3 L-Arabinose  (cytoplasm)
   Genes: CAC3436

1075. h2o + dcmp --> pi + h + dcyt (R0695)
   H2O + dCMP → H+ + Phosphate + Deoxycytidine  (cytoplasm)
   Genes: CAC1963 or CAC0353 Closed in the default model.

1076. h2o + h + dcyt --> nh4 + duri (R0536)
   H+ + H2O + Deoxycytidine → NH3 + Deoxyuridine  (cytoplasm)
   Genes: CAC1544 or CAC2609 Closed in the default model.

1077. h2o + amp --> pi + h + adn (R0699)
   H2O + AMP → H+ + Phosphate + Adenosine  (cytoplasm)
   Genes: CAC1963 or CAC0353 Closed in the default model.

1078. h2o + nmn --> pi + h + rnam (R0702)
   H2O + Nicotinamide ribonucleotide → H+ + Phosphate + N-Ribosylnicotinamide  (cytoplasm)
   Genes: CAC1963 or CAC0353 Closed in the default model.

1079. h2o + cmp --> pi + h + Cytidine (R0704)
   H2O + CMP → H+ + Phosphate + Cytidine  (cytoplasm)
   Genes: CAC1963 or CAC0353 Closed in the default model.

1080. gtp + Cytidine <==> gdp + cmp (R0202)
   GTP + Cytidine → GDP + CMP  (cytoplasm)
   Genes: CAC0672

1081. atp + Cytidine <==> adp + cmp (R0206)
   ATP + Cytidine ⇌ ADP + CMP  (cytoplasm)
   Genes: CAC0672 Closed in the default model.

1082. h2o + h + Cytidine --> nh4 + uri (R0537)
   H+ + H2O + Cytidine → NH3 + Uridine  (cytoplasm)
   Genes: CAC1544 or CAC2609 Closed in the default model.

1083. 3hhcoa <==> h2o + hx2coa (R0733)
   (S)-Hydroxyhexanoyl-CoA ⇌ H2O + (2E)-Hexenoyl-CoA  (cytoplasm)
   Genes: CAC2012 or CAC2016

1084. fad + hxcoa  <==> fadh2 + hx2coa (R1766)
   FAD + Hexanoyl-CoA ⇌ FADH2 + (2E)-Hexenoyl-CoA  (cytoplasm)

1085. 3hdccoa <==> h2o + dc2coa (R0734)
   (S)-Hydroxydecanoyl-CoA ⇌ H2O + (2E)-Decenoyl-CoA  (cytoplasm)
   Genes: CAC2012 or CAC2016

1086. dccoa + fad  <==> dc2coa + fadh2 (R1768)
   FAD + Decanoyl-CoA ⇌ FADH2 + (2E)-Decenoyl-CoA  (cytoplasm)

1087. 3hmbcoa <==> h2o + 2mb2coa (R0738)
   2-methyl-3-hydroxy-butyryl-CoA ⇌ H2O + Tiglyl-CoA  (cytoplasm)
   Genes: CAC2012 or CAC2016

1088. 3hddcoa <==> h2o + trans-dd2coa (R0740)
   (S)-3-Hydroxydodecanoyl-CoA ⇌ H2O + (2E)-Dodecenoyl-CoA  (cytoplasm)
   Genes: CAC2012 or CAC2016

1089. ddcoa + fad  <==> trans-dd2coa + fadh2 (R1769)
   FAD + Lauroyl-CoA ⇌ FADH2 + (2E)-Dodecenoyl-CoA  (cytoplasm)

1090. 3hocoa <==> h2o + oc2coa (R0741)
   (S)-Hydroxyoctanoyl-CoA ⇌ H2O + (2E)-Octenoyl-CoA  (cytoplasm)
   Genes: CAC2012 or CAC2016

1091. fad + occoa  <==> fadh2 + oc2coa (R1767)
   FAD + Octanoyl-CoA ⇌ FADH2 + (2E)-Octenoyl-CoA  (cytoplasm)

1092. atp + nad <==> nadp + adp (R0764)
   NAD + ATP → NADP + ADP  (cytoplasm)
   Genes: CAC2075

1093. h2o + gly-pro-L --> gly + h + pro-L (R0785)
   H2O + gly-pro-L → Glycine + H+ + L-Proline  (cytoplasm)
   Genes: CAC2095 or CAC3111

1094. h2o + ppi --> (2) pi + (2) h (R0814)
   H2O + PPi → 2 H+ + 2 Phosphate  (cytoplasm)
   Genes: CAC2138 Closed in the default model.

1095. h2o + pser-L --> pi + ser-L + h (R0820)
   H2O + phosphoserine → L-Serine + H+ + Phosphate  (cytoplasm)
   Genes: CAC2227 or CAC0263

1096. atp + gtp <==> amp + gdptp (R0844)
   ATP + GTP ⇌ AMP + Guanosine 5'-triphosphate,3'-diphosphate  (cytoplasm)
   Genes: CAC2274

1097. h2o + gdptp --> pi + (1) h + gdpdp (R1514)
   H2O + Guanosine 5'-triphosphate,3'-diphosphate → H+ + Phosphate + Guanosine 3',5'-bis(diphosphate)  (cytoplasm)

1098. atp + (1) h + val-L + trnaval <==> ppi + amp + valtrna (R0906)
   H+ + ATP + L-Valine + tRNA(Val) ⇌ PPi + AMP + L-Valyl-tRNA(Val)  (cytoplasm)
   Genes: CAC2399

1099. (2) o2s --> o2 + h2o2 (R0931)
   2 O2- → O2 + H2O2  (cytoplasm)
   Genes: CAC2567

1100. o2 + dhor-S --> h2o2 + orot (R0976)
   O2 + S-Dihydroorotate → Orotate + H2O2  (cytoplasm)
   Genes: CAC2650 and CAC2651

1101. dhor-S + q8 --> orot + q8h2 (R0978)
   S-Dihydroorotate + Ubiquinone-8 → Orotate + Ubiquinol-8  (cytoplasm)
   Genes: CAC2650 and CAC2651

1102. pi + h + malt <==> glc-D + g1p-B (R0997)
   H+ + Phosphate + Maltose → D-Glucose + beta-D-Glucose 1-phosphate  (cytoplasm)
   Genes: CAC2685

1103. nad + 3hmp <==> nadh + h + 2mop (R1007)
   NAD + 3-Hydroxyisobutyrate ⇌ NADH + H+ + 3-Oxo-2-methylpropanoate  (cytoplasm)
   Genes: CAC2708

1104. nad + 3hadpcoa <==> nadh + h + oxadpcoa (R1012)
   NAD + (3S)-3-Hydroxyadipyl-CoA ⇌ NADH + H+ + 3-Oxoadipyl-CoA  (cytoplasm)
   Genes: CAC2708

1105. o2 + (2) ibcoa --> (2) h2o + (2) 2mp2coa (R1018)
   O2 + 2 Isobutyryl-CoA → 2 H2O + 2 Methacrylyl-CoA  (cytoplasm)
   Genes: CAC2711

1106. h2o + 2mp2coa <==> hibcoa (R0735)
   H2O + Methacrylyl-CoA ⇌ (S)-3-Hydroxyisobutyryl-CoA  (cytoplasm)
   Genes: CAC2012 or CAC2016

1107. o2 + (2) 2mbcoa --> (2) h2o + (2) 2mb2coa (R1019)
   O2 + 2 2-Methylbutyryl-CoA → 2 H2O + 2 Tiglyl-CoA  (cytoplasm)
   Genes: CAC2711

1108. h2o + hisp --> pi + h + histd (R1025)
   H2O + L-histidinol-phosphate → H+ + Phosphate + L-Histidinol  (cytoplasm)
   Genes: CAC2727

1109. nad + histd <==> nadh + h + cbs_412 (R0304)
   NAD + L-Histidinol ⇌ NADH + H+ + L-Histidinal  (cytoplasm)
   Genes: CAC0937

1110. h2o + (1) h + dcmp --> nh4 + dump (R1068)
   H+ + H2O + dCMP → NH3 + dUMP  (cytoplasm)
   Genes: CAC2876

1111. atp + trnamet + selmeth + (2) h <==> ppi + amp + Selenomethionyl-tRNA(Met) (R1128)
   2 H+ + ATP + tRNA(Met) + Selenomethionine ⇌ PPi + AMP + Selenomethionyl-tRNA(Met)  (cytoplasm)
   Genes: CAC2991

1112. atp + (1) h + ile-L + trnaile <==> ppi + amp + iletrna (R1145)
   H+ + ATP + L-Isoleucine + tRNA(Ile) ⇌ PPi + AMP + L-Isoleucyl-tRNA(Ile)  (cytoplasm)
   Genes: CAC3038

1113. h2o + gmhep17bp <==> pi + gmhep1p + h (R1146)
   H2O + D-Glycero-D-manno-heptose1-7-bisphosphate ⇌ H+ + Phosphate + D-Glycero-D-manno-heptose1-phosphate  (cytoplasm)
   Genes: CAC3053

1114. tartr-L --> h2o + oaa (R1152)
   Tartrate → H2O + Oxaloacetate  (cytoplasm)
   Genes: CAC3090 and CAC3091

1115. atp + 4ahmmp <==> adp + 4ampm (R1159)
   ATP + Toxopyrimidine ⇌ ADP + 4-Amino-5-phosphomethyl-2-methylpyrimidine  (cytoplasm)
   Genes: CAC3095

1116. atp + 4ampm <==> adp + 2mahmp (R1160)
   ATP + 4-Amino-5-phosphomethyl-2-methylpyrimidine ⇌ ADP + 4-Amino-2-methyl-5-diphosphomethylpyrimidine  (cytoplasm)
   Genes: CAC3095

1117. atp + amp <==> (2) adp (R1167)
   ATP + AMP ⇌ 2 ADP  (cytoplasm)
   Genes: CAC3112

1118. 23dhmp --> h2o + 3mop (R1194)
   2,3-Dihydroxy-3-methylvalerate → H2O + 3MOP  (cytoplasm)
   Genes: CAC3170 and CAC3604

1119. nad + 3c2hmp <==> nadh + h + 3c4mop (R1197)
   NAD + 3-Isopropylmalate ⇌ NADH + H+ + 2-isopropyl-3-oxosuccinate  (cytoplasm)
   Genes: CAC3171

1120. h + 3c4mop --> co2 + 4mop (R1666)
   H+ + 2-isopropyl-3-oxosuccinate → CO2 + 4MOP  (cytoplasm)

1121. --> proteinsynth (R1207)
   ⇌ Protein biosynthesis  (cytoplasm)
   Genes: CAC3197 and CAC3139 and CAC3140 and CAC2356 and CAC2357 and CAC2359 and CAC2360 and CAC3260 and CAC2888 and CAC2362 and CAC0626 and CAC1787 and CAC0646 and CAC1288 and CAC3564 and CAC0637 and CAC3204 and CAC1723 and N/A and CAC1733 and CAC1745 and CAC0017 and CAC3722 and CAC3724 and CAC3038 and CAC2991 and CAC3177 and CAC3178 and CAC1478 and CAC3145 and CAC3146 and CAC3147 and CAC2740 and CAC1678 and CAC0990 and CAC2399 and CAC3097 and CAC3098 and CAC1807 and CAC1274 and CAC3717 and CAC1759 and CAC1041 and CAC3151 and CAC1755 and CAC3114 and CAC3115 and CAC3116 and CAC3117 and CAC3118 and CAC3119 and CAC3120 and CAC3121 and CAC3122 and CAC3123 and CAC3124 and CAC3125 and CAC3126 and CAC3127 and CAC3128 and CAC3129 and CAC3130 and CAC3131 and CAC3132 and CAC3133 and CAC3134 and CAC1257 and CAC1259 or CAC3197 and CAC3139 and CAC3140 and CAC2356 and CAC2357 and CAC2359 and CAC2360 and CAC3260 and CAC2888 and CAC2362 and CAC0626 and CAC1787 and CAC0646 and CAC1288 and CAC3564 and CAC0780 and CAC3204 and CAC1723 and N/A and CAC1733 and CAC1745 and CAC0017 and CAC3722 and CAC3724 and CAC3038 and CAC2991 and CAC3177 and CAC3178 and CAC1478 and CAC3145 and CAC3146 and CAC3147 and CAC2740 and CAC1678 and CAC0990 and CAC2399 and CAC3097 and CAC3098 and CAC1807 and CAC1274 and CAC3717 and CAC1759 and CAC1041 and CAC3151 and CAC1755 and CAC3114 and CAC3115 and CAC3116 and CAC3117 and CAC3118 and CAC3119 and CAC3120 and CAC3121 and CAC3122 and CAC3123 and CAC3124 and CAC3125 and CAC3126 and CAC3127 and CAC3128 and CAC3129 and CAC3130 and CAC3131 and CAC3132 and CAC3133 and CAC3134 and CAC1257 and CAC1259 or CAC3197 and CAC3139 and CAC3140 and CAC2356 and CAC2357 and CAC2359 and CAC2360 and CAC3260 and CAC2888 and CAC2362 and CAC0626 and CAC1787 and CAC0646 and CAC1288 and CAC3564 and CAC0637 and CAC3204 and CAC1723 and N/A and CAC1733 and CAC1745 and CAC0021 and CAC3722 and CAC3724 and CAC3038 and CAC2991 and CAC3177 and CAC3178 and CAC1478 and CAC3145 and CAC3146 and CAC3147 and CAC2740 and CAC1678 and CAC0990 and CAC2399 and CAC3097 and CAC3098 and CAC1807 and CAC1274 and CAC3717 and CAC1759 and CAC1041 and CAC3151 and CAC1755 and CAC3114 and CAC3115 and CAC3116 and CAC3117 and CAC3118 and CAC3119 and CAC3120 and CAC3121 and CAC3122 and CAC3123 and CAC3124 and CAC3125 and CAC3126 and CAC3127 and CAC3128 and CAC3129 and CAC3130 and CAC3131 and CAC3132 and CAC3133 and CAC3134 and CAC1257 and CAC1259 or CAC3197 and CAC3139 and CAC3140 and CAC2356 and CAC2357 and CAC2359 and CAC2360 and CAC3260 and CAC2888 and CAC2362 and CAC0626 and CAC1787 and CAC0646 and CAC1288 and CAC3564 and CAC0780 and CAC3204 and CAC1723 and N/A and CAC1733 and CAC1745 and CAC0021 and CAC3722 and CAC3724 and CAC3038 and CAC2991 and CAC3177 and CAC3178 and CAC1478 and CAC3145 and CAC3146 and CAC3147 and CAC2740 and CAC1678 and CAC0990 and CAC2399 and CAC3097 and CAC3098 and CAC1807 and CAC1274 and CAC3717 and CAC1759 and CAC1041 and CAC3151 and CAC1755 and CAC3114 and CAC3115 and CAC3116 and CAC3117 and CAC3118 and CAC3119 and CAC3120 and CAC3121 and CAC3122 and CAC3123 and CAC3124 and CAC3125 and CAC3126 and CAC3127 and CAC3128 and CAC3129 and CAC3130 and CAC3131 and CAC3132 and CAC3133 and CAC3134 and CAC1257 and CAC1259 or CAC3197 and CAC3139 and CAC3140 and CAC2356 and CAC2357 and CAC2359 and CAC2360 and CAC3260 and CAC2888 and CAC2362 and CAC0626 and CAC1787 and CAC0646 and CAC1288 and CAC3564 and CAC0637 and CAC3204 and CAC1723 and N/A and CAC1733 and CAC1745 and CAC0017 and CAC3722 and CAC3724 and CAC3038 and CAC2991 and CAC3177 and CAC3178 and CAC1594 and CAC3145 and CAC3146 and CAC3147 and CAC2740 and CAC1678 and CAC0990 and CAC2399 and CAC3097 and CAC3098 and CAC1807 and CAC1274 and CAC3717 and CAC1759 and CAC1041 and CAC3151 and CAC1755 and CAC3114 and CAC3115 and CAC3116 and CAC3117 and CAC3118 and CAC3119 and CAC3120 and CAC3121 and CAC3122 and CAC3123 and CAC3124 and CAC3125 and CAC3126 and CAC3127 and CAC3128 and CAC3129 and CAC3130 and CAC3131 and CAC3132 and CAC3133 and CAC3134 and CAC1257 and CAC1259 or CAC3197 and CAC3139 and CAC3140 and CAC2356 and CAC2357 and CAC2359 and CAC2360 and CAC3260 and CAC2888 and CAC2362 and CAC0626 and CAC1787 and CAC0646 and CAC1288 and CAC3564 and CAC0780 and CAC3204 and CAC1723 and N/A and CAC1733 and CAC1745 and CAC0017 and CAC3722 and CAC3724 and CAC3038 and CAC2991 and CAC3177 and CAC3178 and CAC1594 and CAC3145 and CAC3146 and CAC3147 and CAC2740 and CAC1678 and CAC0990 and CAC2399 and CAC3097 and CAC3098 and CAC1807 and CAC1274 and CAC3717 and CAC1759 and CAC1041 and CAC3151 and CAC1755 and CAC3114 and CAC3115 and CAC3116 and CAC3117 and CAC3118 and CAC3119 and CAC3120 and CAC3121 and CAC3122 and CAC3123 and CAC3124 and CAC3125 and CAC3126 and CAC3127 and CAC3128 and CAC3129 and CAC3130 and CAC3131 and CAC3132 and CAC3133 and CAC3134 and CAC1257 and CAC1259 or CAC3197 and CAC3139 and CAC3140 and CAC2356 and CAC2357 and CAC2359 and CAC2360 and CAC3260 and CAC2888 and CAC2362 and CAC0626 and CAC1787 and CAC0646 and CAC1288 and CAC3564 and CAC0637 and CAC3204 and CAC1723 and N/A and CAC1733 and CAC1745 and CAC0021 and CAC3722 and CAC3724 and CAC3038 and CAC2991 and CAC3177 and CAC3178 and CAC1594 and CAC3145 and CAC3146 and CAC3147 and CAC2740 and CAC1678 and CAC0990 and CAC2399 and CAC3097 and CAC3098 and CAC1807 and CAC1274 and CAC3717 and CAC1759 and CAC1041 and CAC3151 and CAC1755 and CAC3114 and CAC3115 and CAC3116 and CAC3117 and CAC3118 and CAC3119 and CAC3120 and CAC3121 and CAC3122 and CAC3123 and CAC3124 and CAC3125 and CAC3126 and CAC3127 and CAC3128 and CAC3129 and CAC3130 and CAC3131 and CAC3132 and CAC3133 and CAC3134 and CAC1257 and CAC1259 or CAC3197 and CAC3139 and CAC3140 and CAC2356 and CAC2357 and CAC2359 and CAC2360 and CAC3260 and CAC2888 and CAC2362 and CAC0626 and CAC1787 and CAC0646 and CAC1288 and CAC3564 and CAC0780 and CAC3204 and CAC1723 and N/A and CAC1733 and CAC1745 and CAC0021 and CAC3722 and CAC3724 and CAC3038 and CAC2991 and CAC3177 and CAC3178 and CAC1594 and CAC3145 and CAC3146 and CAC3147 and CAC2740 and CAC1678 and CAC0990 and CAC2399 and CAC3097 and CAC3098 and CAC1807 and CAC1274 and CAC3717 and CAC1759 and CAC1041 and CAC3151 and CAC1755 and CAC3114 and CAC3115 and CAC3116 and CAC3117 and CAC3118 and CAC3119 and CAC3120 and CAC3121 and CAC3122 and CAC3123 and CAC3124 and CAC3125 and CAC3126 and CAC3127 and CAC3128 and CAC3129 and CAC3130 and CAC3131 and CAC3132 and CAC3133 and CAC3134 and CAC1257 and CAC1259 or CAC3197 and CAC3139 and CAC3140 and CAC2356 and CAC2357 and CAC2359 and CAC2360 and CAC3260 and CAC2888 and CAC2362 and CAC0626 and CAC1787 and CAC0646 and CAC1288 and CAC3564 and CAC0637 and CAC3204 and CAC1723 and N/A and CAC1733 and CAC1745 and CAC0017 and CAC3722 and CAC3724 and CAC3038 and CAC2991 and CAC3177 and CAC3178 and CAC3103 and CAC3105 and CAC3106 and CAC3107 and CAC3108 and CAC3145 and CAC3146 and CAC3147 and CAC2740 and CAC1678 and CAC0990 and CAC2399 and CAC3097 and CAC3098 and CAC1807 and CAC1274 and CAC3717 and CAC1759 and CAC1041 and CAC3151 and CAC1755 and CAC3114 and CAC3115 and CAC3116 and CAC3117 and CAC3118 and CAC3119 and CAC3120 and CAC3121 and CAC3122 and CAC3123 and CAC3124 and CAC3125 and CAC3126 and CAC3127 and CAC3128 and CAC3129 and CAC3130 and CAC3131 and CAC3132 and CAC3133 and CAC3134 and CAC1257 and CAC1259 or CAC3197 and CAC3139 and CAC3140 and CAC2356 and CAC2357 and CAC2359 and CAC2360 and CAC3260 and CAC2888 and CAC2362 and CAC0626 and CAC1787 and CAC0646 and CAC1288 and CAC3564 and CAC0780 and CAC3204 and CAC1723 and N/A and CAC1733 and CAC1745 and CAC0017 and CAC3722 and CAC3724 and CAC3038 and CAC2991 and CAC3177 and CAC3178 and CAC3103 and CAC3105 and CAC3106 and CAC3107 and CAC3108 and CAC3145 and CAC3146 and CAC3147 and CAC2740 and CAC1678 and CAC0990 and CAC2399 and CAC3097 and CAC3098 and CAC1807 and CAC1274 and CAC3717 and CAC1759 and CAC1041 and CAC3151 and CAC1755 and CAC3114 and CAC3115 and CAC3116 and CAC3117 and CAC3118 and CAC3119 and CAC3120 and CAC3121 and CAC3122 and CAC3123 and CAC3124 and CAC3125 and CAC3126 and CAC3127 and CAC3128 and CAC3129 and CAC3130 and CAC3131 and CAC3132 and CAC3133 and CAC3134 and CAC1257 and CAC1259 or CAC3197 and CAC3139 and CAC3140 and CAC2356 and CAC2357 and CAC2359 and CAC2360 and CAC3260 and CAC2888 and CAC2362 and CAC0626 and CAC1787 and CAC0646 and CAC1288 and CAC3564 and CAC0637 and CAC3204 and CAC1723 and N/A and CAC1733 and CAC1745 and CAC0021 and CAC3722 and CAC3724 and CAC3038 and CAC2991 and CAC3177 and CAC3178 and CAC3103 and CAC3105 and CAC3106 and CAC3107 and CAC3108 and CAC3145 and CAC3146 and CAC3147 and CAC2740 and CAC1678 and CAC0990 and CAC2399 and CAC3097 and CAC3098 and CAC1807 and CAC1274 and CAC3717 and CAC1759 and CAC1041 and CAC3151 and CAC1755 and CAC3114 and CAC3115 and CAC3116 and CAC3117 and CAC3118 and CAC3119 and CAC3120 and CAC3121 and CAC3122 and CAC3123 and CAC3124 and CAC3125 and CAC3126 and CAC3127 and CAC3128 and CAC3129 and CAC3130 and CAC3131 and CAC3132 and CAC3133 and CAC3134 and CAC1257 and CAC1259 or CAC3197 and CAC3139 and CAC3140 and CAC2356 and CAC2357 and CAC2359 and CAC2360 and CAC3260 and CAC2888 and CAC2362 and CAC0626 and CAC1787 and CAC0646 and CAC1288 and CAC3564 and CAC0780 and CAC3204 and CAC1723 and N/A and CAC1733 and CAC1745 and CAC0021 and CAC3722 and CAC3724 and CAC3038 and CAC2991 and CAC3177 and CAC3178 and CAC3103 and CAC3105 and CAC3106 and CAC3107 and CAC3108 and CAC3145 and CAC3146 and CAC3147 and CAC2740 and CAC1678 and CAC0990 and CAC2399 and CAC3097 and CAC3098 and CAC1807 and CAC1274 and CAC3717 and CAC1759 and CAC1041 and CAC3151 and CAC1755 and CAC3114 and CAC3115 and CAC3116 and CAC3117 and CAC3118 and CAC3119 and CAC3120 and CAC3121 and CAC3122 and CAC3123 and CAC3124 and CAC3125 and CAC3126 and CAC3127 and CAC3128 and CAC3129 and CAC3130 and CAC3131 and CAC3132 and CAC3133 and CAC3134 and CAC1257 and CAC1259 Closed in the default model.

1122. h2o + ditp --> ppi + dimp (R1215)
   H2O + dITP → PPi + dIMP  (cytoplasm)
   Genes: CAC3212

1123. h2o + xtp --> ppi + xmp (R1218)
   H2O + XTP → PPi + XMP  (cytoplasm)
   Genes: CAC3212

1124. h2o + gtp --> ppi + gmp (R1219)
   H2O + GTP → PPi + GMP  (cytoplasm)
   Genes: CAC3212

1125. h2o + itp --> ppi + imp (R1220)
   H2O + ITP → PPi + IMP  (cytoplasm)
   Genes: CAC3212

1126. nadh + (1) h + 1p3h5c --> nad + 4hpro-LT (R1232)
   NADH + H+ + 3-Hydroxy-L-1-pyrroline-5-carboxylate → NAD + trans-4-Hydroxy-L-proline  (cytoplasm)
   Genes: CAC3252

1127. nadph + (1) h + 1p3h5c --> nadp + 4hpro-LT (R1233)
   H+ + NADPH + 3-Hydroxy-L-1-pyrroline-5-carboxylate → NADP + trans-4-Hydroxy-L-proline  (cytoplasm)
   Genes: CAC3252

1128. nadp + sbt6p <==> nadph + (1) h + L-Sorbose 1P (R1247)
   NADP + Sorbitol 6-phosphate ⇌ H+ + NADPH + L-Sorbose 1P  (cytoplasm)
   Genes: CAC3298 and CAC3299

1129. nad + Melilotate <==> nadh + trans-2-Hydroxycinnamate + h (R1265)
   NAD + Melilotate ⇌ NADH + H+ + trans-2-Hydroxycinnamate  (cytoplasm)
   Genes: CAC3371

1130. nad + hmglut-S <==> nadh + h + fglut-S (R1266)
   NAD + S-(Hydroxymethyl)glutathione ⇌ NADH + H+ + S-Formylglutathione  (cytoplasm)
   Genes: CAC3375

1131. 2-Hydroxy-4-isopropenylcyclohexane-1-carboxyl-CoA --> Perillyl-CoA + h2o (R1269)
   2-Hydroxy-4-isopropenylcyclohexane-1-carboxyl-CoA → H2O + Perillyl-CoA  (cytoplasm)
   Genes: CAC3392

1132. Pinocarveol <==> Pinocarvone + (2) h (R1270)
   Pinocarveol ⇌ 2 H+ + Pinocarvone  (cytoplasm)
   Genes: CAC3392

1133. nad + 3-Hydroxy-2,6-dimethyl-5-methylene-heptanoyl-CoA <==> nadh + h + 2,6-Dimethyl-5-methylene-3-oxo-heptanoyl-CoA (R1271)
   NAD + 3-Hydroxy-2,6-dimethyl-5-methylene-heptanoyl-CoA ⇌ NADH + H+ + 2,6-Dimethyl-5-methylene-3-oxo-heptanoyl-CoA  (cytoplasm)
   Genes: CAC3392

1134. thr-LA --> gly + acald (R1273)
   L-Allothreonine → Glycine + Acetaldehyde  (cytoplasm)
   Genes: CAC3420

1135. (2) xyl-D <==>  (2) h2o + 14bxyl (R1279)
   2 Xylose ⇌ 2 H2O + 1,4-beta-D-Xylan  (cytoplasm)
   Genes: CAC3452

1136. 3hdeACP <==> h2o + 2tdeACP (R1292)
   (R)-3-Hydroxydecanoyl-[acyl-carrier protein] ⇌ H2O + (2E)-Decenoyl-[acp]  (cytoplasm)
   Genes: CAC3571

1137. nadh + h + 2tdeACP  --> nad + decACP (R1755)
   NADH + H+ + (2E)-Decenoyl-[acp] → NAD + Decanoyl-ACP  (cytoplasm)

1138. 3hhACP <==> h2o + 2theACP (R1293)
   D-3-Hydroxyhexanoyl-[acp] ⇌ H2O + (2E)-Hexenoyl-[acp]  (cytoplasm)
   Genes: CAC3571

1139. nadh + h + 2theACP  --> nad + hexACP (R1759)
   NADH + H+ + (2E)-Hexenoyl-[acp] → NAD + Hexanoyl-ACP  (cytoplasm)

1140. 3hpaACP <==> h2o + tpalm2eACP (R1295)
   R-3-hydroxypalmitoyl-acyl-carrierprotein- ⇌ H2O + (2E)-Hexadecenoyl-[acp]  (cytoplasm)
   Genes: CAC3571

1141. nadh + h + tpalm2eACP  --> nad + hedacp (R1749)
   NADH + H+ + (2E)-Hexadecenoyl-[acp] → NAD + hexadecanoyl-acp  (cytoplasm)

1142. h2o + hedacp <==> (1) h + ACP + hdca (R1519)
   H2O + hexadecanoyl-acp → H+ + ACP + Palmitate  (cytoplasm)

1143. 3hbACP <==> h2o + 2beACP (R1296)
   (R)-3-Hydroxybutanoyl-[acyl-carrier protein] ⇌ H2O + But-2-enoyl-[acyl-carrier protein]  (cytoplasm)
   Genes: CAC3571

1144. h + nadph + 2beACP  --> nadp + butACP (R1761)
   H+ + NADPH + But-2-enoyl-[acyl-carrier protein] → NADP + Butyryl-ACP  (cytoplasm)

1145. 3htdACP <==> h2o + tmrs2eACP (R1300)
   HMA ⇌ H2O + (2E)-Tetradecenoyl-[acp]  (cytoplasm)
   Genes: CAC3571

1146. nadh + h + tmrs2eACP  --> nad + myrsACP (R1750)
   NADH + H+ + (2E)-Tetradecenoyl-[acp] → NAD + Myristoyl-ACP  (cytoplasm)

1147. h + nadph + tmrs2eACP  --> nadp + myrsACP (R1751)
   H+ + NADPH + (2E)-Tetradecenoyl-[acp] → NADP + Myristoyl-ACP  (cytoplasm)

1148. 3hocACP <==> h2o + 2toceACP (R1308)
   (R)-3-Hydroxyoctanoyl-[acyl-carrier protein] ⇌ H2O + (2E)-Octenoyl-[acp]  (cytoplasm)
   Genes: CAC3571

1149. nadh + h + 2toceACP  --> nad + octACP (R1757)
   NADH + H+ + (2E)-Octenoyl-[acp] → NAD + Octanoyl-ACP  (cytoplasm)

1150. 3hddACP <==> h2o + 2tddACP (R1315)
   D-3-Hydroxydodecanoyl-[acp] ⇌ H2O + (2E)-Dodecenoyl-[acp]  (cytoplasm)
   Genes: CAC3571

1151. nadh + h + 2tddACP  --> nad + ddcaACP (R1753)
   NADH + H+ + (2E)-Dodecenoyl-[acp] → NAD + Dodecanoyl-ACP  (cytoplasm)

1152. h2o + gtp --> Formamidopyrimidine nucleoside triphosphate (R1341)
   H2O + GTP → Formamidopyrimidine nucleoside triphosphate  (cytoplasm)
   Genes: CAC3626

1153. h2o + gtp --> for + h + ahdt (R1344)
   H2O + GTP → H+ + Formate + 7,8-Dihydroneopterin 3'-triphosphate  (cytoplasm)
   Genes: CAC3626

1154. h2o + 6pgg <==> glc-D + g6p (R1362)
   H2O + cellobiose 6-phoshate → D-Glucose + D-glucose-6-phosphate  (cytoplasm)
   Genes: CAP0010 or CAC1084 or CAC1405 or CAC1408 or CAC0743

1155. h2o + h + 1agpe180 --> g3pe + ocdca (R1380)
   H+ + H2O + L-2-Lysophosphatidylethanolamine → Glycerophosphoethanolamine + ocdca  (cytoplasm)
   Genes: CAP0133 or CAC2246

1156. (1) h + hco3 <==> h2o + co2 (R1433)
   H+ + H2CO3 ⇌ H2O + CO2  (cytoplasm)

1157. (1) h + CPD-659 --> h2o + co2 + phe-L (R1434)
   H+ + Pretyrosine → H2O + CO2 + L-Phenylalanine  (cytoplasm)

1158. (2) h + Carbamate <==> co2 + nh4 (R1447)
   2 H+ + Carbamate ⇌ NH3 + CO2  (cytoplasm)

1159. (2) h2o + Cellulose <==> cellb (R1472)
   2 H2O + Cellulose ⇌ CELB  (cytoplasm)

1160. h2o + cellb <==> (2) glc-D (R1355)
   H2O + CELB → 2 D-Glucose  (cytoplasm)
   Genes: CAP0010 or CAC1084 or CAC0385

1161. h2o + atp + selmeth <==> pi + ppi + seasmet (R1478)
   H2O + ATP + Selenomethionine ⇌ Phosphate + PPi + Se-Adenosylselenomethionine  (cytoplasm)

1162. seasmet + R <==> Se-Adenosylselenohomocysteine + CH3-R (R1732)
   Se-Adenosylselenomethionine + R ⇌ Se-Adenosylselenohomocysteine + CH3-R  (cytoplasm)

1163. h2o + atp --> adp + pi + h (R1483)
   H2O + ATP → H+ + Phosphate + ADP  (cytoplasm)

1164. h2o + malt <==> (2) glc-D (R1503)
   H2O + Maltose → 2 D-Glucose  (cytoplasm)

1165. h2o + 4izp -->  forglu (R1512)
   H2O + 4-Imidazolone-5-propanoate → N-Formimino-L-glutamate  (cytoplasm)

1166. h2o + 5-Hydroxyisourate --> co2 + alltn (R1515)
   H2O + 5-Hydroxyisourate → CO2 + Allantoin  (cytoplasm)

1167. h2o + 5-Hydroxyisourate --> co2 + (R)-Allantoin (R1516)
   H2O + 5-Hydroxyisourate → CO2 + (R)-Allantoin  (cytoplasm)

1168. starch <==> dextrin (R1522)
   Starch ⇌ Dextrin  (cytoplasm)

1169. atp + glcn --> adp  + 6pgc (R1545)
   ATP + GLCN → ADP + 6-Phospho-D-gluconate  (cytoplasm)

1170. atp + C15810 <==> ppi + C15813 (R1558)
   ATP + C15810 ⇌ PPi + C15813  (cytoplasm)

1171. nad + 3,4-Dihydroxyphenylethyleneglycol <==> nadh + h + 3,4-Dihydroxymandelaldehyde (R1565)
   NAD + 3,4-Dihydroxyphenylethyleneglycol ⇌ NADH + H+ + 3,4-Dihydroxymandelaldehyde  (cytoplasm)
   Genes: CAC3375 or CAP0035 or CAP0162

1172. h2o + 5aprbu --> pi + h + 4r5au (R1599)
   H2O + 5-Amino-6--5-phosphoribitylaminouracil → H+ + Phosphate + 4--1-D-Ribitylamino-5-aminouracil  (cytoplasm)

1173. ppi + 35cgmp --> gtp (R1606)
   PPi + cGMP → GTP  (cytoplasm)

1174. fad + 2mbcoa <==> fadh2 + 2mb2coa (R1609)
   FAD + 2-Methylbutyryl-CoA → FADH2 + Tiglyl-CoA  (cytoplasm)

1175. h + 2aobut --> co2 + aact (R1663)
   H+ + L-2-Amino-acetoacetate → CO2 + Aminoacetone  (cytoplasm)

1176. h + amopbut-L --> co2 + 1-AMINO-PROPAN-2-ONE-3-PHOSPHATE (R1668)
   H+ + 2-Amino-3-oxo-4-phosphonooxybutyrate → CO2 + 3-Amino-2-oxopropyl phosphate  (cytoplasm)

1177. h + 5-Hydroxy-2-oxo-4-ureido-2,5-dihydro-1H-imidazole-5-carboxylate --> co2 + alltn (R1669)
   H+ + 5-Hydroxy-2-oxo-4-ureido-2,5-dihydro-1H-imidazole-5-carboxylate → CO2 + Allantoin  (cytoplasm)

1178. h + 5-Hydroxy-2-oxo-4-ureido-2,5-dihydro-1H-imidazole-5-carboxylate --> co2 + (R)-Allantoin (R1670)
   H+ + 5-Hydroxy-2-oxo-4-ureido-2,5-dihydro-1H-imidazole-5-carboxylate → CO2 + (R)-Allantoin  (cytoplasm)

1179. 4hbz + Polyprenyl diphosphate <==> ppi + 4-Hydroxy-3-polyprenylbenzoate (R1693)
   4-Hydroxybenzoate + Polyprenyl diphosphate ⇌ PPi + 4-Hydroxy-3-polyprenylbenzoate  (cytoplasm)

1180. xyl-D <==> xylu-D (R1694)
   Xylose ⇌ D-Lyxulose  (cytoplasm)

1181. s7p <==> gmhep7p (R1703)
   Sedoheptulose7-phosphate ⇌ D-Glycero-D-manno-heptose7-phosphate  (cytoplasm)

1182. glcr --> h2o + 5d4dglcr (R1711)
   D-Glucarate → H2O + 5-Dehydro-4-deoxy-D-glucarate  (cytoplasm)

1183. glcr --> h2o + 2-Dehydro-3-deoxy-D-glucarate (R1712)
   D-Glucarate → H2O + 2-Dehydro-3-deoxy-D-glucarate  (cytoplasm)

1184. 2-Dehydro-3-deoxy-D-glucarate --> pyr + 2h3opp (R1729)
   2-Dehydro-3-deoxy-D-glucarate → Pyruvate + Tartronate semialdehyde  (cytoplasm)

1185. 3hbycoa <==> h2o + butd2coa (R1719)
   (S)-3-Hydroxybutyryl-CoA ⇌ H2O + Crotonyl-CoA  (cytoplasm) Closed in the default model.

1186. nadh + h + butd2coa --> nad + btcoa (R1017)
   NADH + H+ + Crotonyl-CoA → NAD + Butyryl-CoA  (cytoplasm)
   Genes: CAC2711

1187. pi + h + btcoa <==> coa + butpi (R1150)
   H+ + Phosphate + Butyryl-CoA ⇌ CoA + Butanoylphosphate  (cytoplasm)
   Genes: CAC3076

1188. atp + h + but <==> adp + butpi (R1148)
   ADP + Butanoylphosphate → H+ + ATP + Butyrate  (cytoplasm)
   Genes: CAC3075

1189. nadh + h + btcoa --> nad + coa + btal (R1371)
   NADH + H+ + Butyryl-CoA → NAD + CoA + Butanal  (cytoplasm)
   Genes: CAP0035 and CAP0162

1190. nadh + h + btal <==> nad + n-Butanol (R1248)
   NADH + H+ + Butanal ⇌ NAD + n-Butanol  (cytoplasm)
   Genes: CAC3298 and CAC3299

1191. btcoa + fad  <==> butd2coa + fadh2 (R1765)
   FAD + Butyryl-CoA ⇌ FADH2 + Crotonyl-CoA  (cytoplasm) Closed in the default model.

1192. (R)-3-Hydroxybutanoyl-CoA <==> h2o + butd2coa (R1020)
   (R)-3-Hydroxybutanoyl-CoA ⇌ H2O + Crotonyl-CoA  (cytoplasm)
   Genes: CAC2712

1193. 3hbycoa <==> (R)-3-Hydroxybutanoyl-CoA (R1720)
   (S)-3-Hydroxybutyryl-CoA ⇌ (R)-3-Hydroxybutanoyl-CoA  (cytoplasm)

1194. 4ahmmp --> air (R1723)
   Toxopyrimidine → AIR  (cytoplasm)

1195. 6a2ohxnt --> h2o + h + 1pipdn2c (R1726)
   2-Oxo-6-aminocaproate → H+ + H2O + delta1-Piperideine-2-carboxylate  (cytoplasm)

1196. L-2-Amino-6-oxopimelate --> h2o + h + thdp (R1728)
   L-2-Amino-6-oxopimelate → H+ + H2O + tetrahydrodipicolinate  (cytoplasm)

1197. L2aadp6sa --> h2o + h + thp2c (R1730)
   2-Aminoadipate 6-semialdehyde → H+ + H2O + delta1-Piperideine-6-L-carboxylate  (cytoplasm)

1198. h + nadph + 3oxocdacp  -> nadp + 3hc18acp (R1764)
   H+ + NADPH + 3-Oxostearoyl-[acp] → NADP + 3-Hydroxystearoyl-[acp]  (cytoplasm)

1199. nad + nadph <==> nadh + nadp (R1787)
   NAD + NADPH ⇌ NADH + NADP  (cytoplasm)

1200. ppi + h2o --> (2) pi + (2) h (R1788)
   H2O + PPi → 2 H+ + 2 Phosphate  (cytoplasm)

1201. h2o + damp --> pi + h + dad-2 (R0698)
   H2O + dAMP → H+ + Phosphate + Deoxyadenosine  (cytoplasm)
   Genes: CAC1963 or CAC0353 Closed in the default model.

1202. h2o + h + dad-2 --> nh4 + din (R1139)
   H+ + H2O + Deoxyadenosine → NH3 + Deoxyinosine  (cytoplasm)
   Genes: CAC3005

1203. atp + dad-2 --> adp  + damp (R1551)
   ATP + Deoxyadenosine → ADP + dAMP  (cytoplasm)